MetaCyc pathway: 5-N-acetylardeemin biosynthesis

3 reactions in ModelSEED biochemistry, ordered through shared intermediates.

1. rxn44718 | unnamed reaction | 3 ATP + L-Alanine + L-Tryptophan + Anthranilate => H2O + 3 PPi + 3 AMP + 2 H+ + ardeemin FQ
2. rxn43555 | unnamed reaction | DMAPP + ardeemin FQ => PPi + ardeemin
3. rxn45666 | ardeemin acetyltransferase | Acetyl-CoA + ardeemin <=> CoA + 5-N-acetylardeemin

Classes: Alkaloid Biosynthesis; Nitrogen-Containing Secondary Compound Biosynthesis; Secondary Metabolite Biosynthesis